A KEGG ortholog group

## Reactions catalysed
  S-Adenosyl-L-methionine + rRNA <=> S-Adenosyl-L-homocysteine + rRNA containing N2-methylguanine (R07234)

## Functional classification
  KEGG Orthology (KO) > Brite Hierarchies > Protein families: genetic information processing > Ribosome biogenesis
  Enzymes > 2. Transferases > 2.1  Transferring one-carbon groups > 2.1.1  Methyltransferases > 2.1.1.171  this ortholog
  Ribosome biogenesis > Prokaryotic type > rRNA modification factors > 16S rRNA modification factors

The ortholog described above: 16S rRNA (guanine966-N2)-methyltransferase
KEGG ortholog K08316
Symbol: rsmD
EC: 2.1.1.171

## Genes in model organisms
  Escherichia coli K-12 MG1655: rsmD
  Bacillus subtilis subsp. subtilis 168: ylbH
  Mycobacterium tuberculosis H37Rv: Rv2966c
  Pseudomonas aeruginosa PAO1: PA0370
  Synechocystis sp. PCC 6803: slr0383

## Cross-references
  COG: COG0742
  GO: 0052913

## References
  Lesnyak DV et al. Methyltransferase that modifies guanine 966 of the 16 S rRNA: functional identification and tertiary structure. J Biol Chem 282:5880-7 (2007) doi:10.1074/jbc.M608214200
  Sergiev PV et al. Ribosomal RNA guanine-(N2)-methyltransferases and their targets. Nucleic Acids Res 35:2295-301 (2007) doi:10.1093/nar/gkm104
